A KEGG ortholog group

Pathways
Proteasome (map03050)
Alzheimer disease (map05010)
Parkinson disease (map05012)
Amyotrophic lateral sclerosis (map05014)
Huntington disease (map05016)
Spinocerebellar ataxia (map05017)
Prion disease (map05020)
Pathways of neurodegeneration - multiple diseases (map05022)
Epstein-Barr virus infection (map05169)

Functional classification
KEGG Orthology (KO) > Brite Hierarchies > Protein families: genetic information processing > Proteasome
Proteasome > Eukaryotic proteasome > Regulatory particles > PA700 (19S proteasome) > non-ATPase subunits

The ortholog described above: 26S proteasome regulatory subunit N12
KEGG ortholog K03031
Symbol: PSMD8, RPN12

Genes in model organisms
Homo sapiens (human): PSMD8
Mus musculus (house mouse): Psmd8
Drosophila melanogaster (fruit fly): Rpn12R, Rpn12
Caenorhabditis elegans (nematode): rpn-12
Saccharomyces cerevisiae (budding yeast): RPN12
Arabidopsis thaliana (thale cress): RPN12a, RPN12b
Rattus norvegicus (rat): Psmd8
Danio rerio (zebrafish): psmd8
Schizosaccharomyces pombe (fission yeast): rpn12
Oryza sativa japonica (Japanese rice): 4343069

References
Smalle J et al. Cytokinin growth responses in Arabidopsis involve the 26S proteasome subunit RPN12. Plant Cell 14:17-32 (2002) doi:10.1105/tpc.010381
Kominami K et al. Nin1p, a regulatory subunit of the 26S proteasome, is necessary for activation of Cdc28p kinase of Saccharomyces cerevisiae. EMBO J 14:3105-15 (1995) PMID:7621825
